Automatic matches of the figure's words to Homo sapiens gene names (unchecked): TFAP2A, PLIN2, MAPK11, MAPK10, TSC22D3, MAPK9, RXRG, MAPK14, MAPK3, MAPK12, FKBP5, MAPK1, EBP, MAPK13, LPL, RXRB, MAPK8, RXRA

Caption: Schematic of canonical and alternate modes of action of TZDs. Traditionally, TZDs bind to their receptor, PPARγ, which dimerizes with the nuclear receptor RXR and acts on peroxisome proliferator response elements together with coactivators to promote the transcription of genes involved (e.g., in antidiabetic effects). Our data and the literature suggest that the TZDs can act on the GR directly (off-target pathway), as well as via the canonical PPARγ pathway with considerable cross-talk between the two pathways. In the “off target” pathway, TZDs may imperfectly bind to and stimulate the GR via phosphorylation and nuclear translocation, possibly resulting in the expression of GC responsive genes. TZDs may also modulate the GR pathway indirectly via binding to PPARγ, resulting in subsequent interaction between the two receptors directly or through the involvement of common cofactors. TZDs may also deactivate MAPKs via a “nongenomic” pathway, which subsequently modifies other cellular systems including the phosphorylation of the GR and PPARγ. This schematic was modified from the Nuclear Receptor Resource (nrresource.org) with the permission of Dr. J. Vanden Heuvel, University Park, PA.
Paper: Comparison of Direct Action of Thiazolidinediones and Glucocorticoids on Renal Podocytes: Protection from Injury and Molecular Effects. Shipra Agrawal, et al. Mol Pharmacol. 2011 Sep;80(3):389-399. PMC3164328, F9
Pathway figure: Canonical and alternate modes of action of TZDs
